One subsystem of Swainston2016 - Reconstruction of human metabolic network (Recon 2.2) (BioModels MODEL1603150001), a genome-scale metabolic model of Homo sapiens: 19 reactions and 27 genes.

reaction | equation | compartment | EC | gene rule | PMID
ATP-Citrate lyase | ATP(4-) + coenzyme A(4-) + citrate(3-) → ADP(3-) + hydrogenphosphate + acetyl-CoA(4-) + oxaloacetate(2-) | cytoplasm | 2.3.3.8 | ACLY [HGNC:115] | 2295639
malate dehydrogenase | NAD(1-) + (S)-malate(2-) ⇌ proton + NADH(2-) + oxaloacetate(2-) | cytoplasm | 1.1.1.37 | MDH1B [HGNC:17836] or MDH1 [HGNC:6970] | 15565635, 9933076
aconitase | citrate(3-) ⇌ isocitrate(3-) | cytoplasm | 4.2.1.3 | ACO1 [HGNC:117] or IREB2 [HGNC:6115] | 10419470, 17244191, 17244192
isocitrate dehydrogenase (NADP) | NADP(3-) + isocitrate(3-) → NADPH(4-) + 2-oxoglutarate(2-) + carbon dioxide | cytoplasm | 1.1.1.42 | IDH1 [HGNC:5382] | 10521434
Citrate lyase | citrate(3-) → acetate + oxaloacetate(2-) | cytoplasm | 4.1.3.6 | - | 11741334
fumarase | water + fumarate(2-) ⇌ (S)-malate(2-) | cytoplasm | 4.2.1.2 | FH [HGNC:3700] | -
Isocitrate dehydrogenase (NADP+) | NADP(3-) + isocitrate(3-) → 2-oxoglutarate(2-) + carbon dioxide + NADPH(4-) | peroxisome | 1.1.1.42 | IDH1 [HGNC:5382] | 10521434
succinate dehydrogenase | FAD + succinate(2-) ⇌ FADH2(2-) + fumarate(2-) | mitochondrion | 1.3.99.1 | SDHA [HGNC:10680] and SDHB [HGNC:10681] and SDHC [HGNC:10682] and SDHD [HGNC:10683] | 6945861
fumarase, mitochondrial | water + fumarate(2-) ⇌ (S)-malate(2-) | mitochondrion | 4.2.1.2 | FH [HGNC:3700] | 16774737, 17111171, 17111172
malate dehydrogenase, mitochondrial | NAD(1-) + (S)-malate(2-) ⇌ proton + NADH(2-) + oxaloacetate(2-) | mitochondrion | 1.1.1.37 | MDH1 [HGNC:6970] or MDH2 [HGNC:6971] | 15565635, 9933076
citrate synthase | water + acetyl-CoA(4-) + oxaloacetate(2-) → proton + coenzyme A(4-) + citrate(3-) | mitochondrion | 4.1.3.7 | CS [HGNC:2422] | 16006620, 9933076
Aconitate hydratase | citrate(3-) ⇌ isocitrate(3-) | mitochondrion | 4.2.1.3 | ACO1 [HGNC:117] or ACO2 [HGNC:118] | 10419470, 17244191, 17244192
Isocitrate dehydrogenase (NAD+) | NAD(1-) + isocitrate(3-) → 2-oxoglutarate(2-) + carbon dioxide + NADH(2-) | mitochondrion | 1.1.1.41 | IDH3A [HGNC:5384] and IDH3B [HGNC:5385] and IDH3G [HGNC:5386] | 10601238, 14555658
2-oxoglutarate dehydrogenase | 2-oxoglutarate(2-) + coenzyme A(4-) + NAD(1-) → carbon dioxide + NADH(2-) + succinyl-CoA(5-) | mitochondrion | 2.3.1.61 | PDHX [HGNC:21350] and DLD [HGNC:2898] and DLST [HGNC:2911] and OGDH [HGNC:8124] | 1542694
Succinate--CoA ligase (GDP-forming) | coenzyme A(4-) + GTP(4-) + succinate(2-) ⇌ hydrogenphosphate + GDP(3-) + succinyl-CoA(5-) | mitochondrion | 6.2.1.4 | SUCLG1 [HGNC:11449] and SUCLG2 [HGNC:11450] | 9765291
Succinate--CoA ligase (ADP-forming) | coenzyme A(4-) + ATP(4-) + succinate(2-) ⇌ ADP(3-) + hydrogenphosphate + succinyl-CoA(5-) | mitochondrion | 6.2.1.5 | SUCLA2 [HGNC:11448] and SUCLG1 [HGNC:11449] | 9765291
Isocitrate dehydrogenase (NADP+) | NADP(3-) + isocitrate(3-) ⇌ NADPH(4-) + 2-oxoglutarate(2-) + carbon dioxide | mitochondrion | 1.1.1.42 | IDH2 [HGNC:5383] | 12234803, 8187868
L-Alanine:2-oxoglutarate aminotransferase Glutamate metabolism / Alanine and aspartate metabolism EC:2.6.1.2 | 2-oxoglutarate(2-) + L-alanine ⇌ L-glutamate(1-) + pyruvate | mitochondrion | 2.6.1.2 | GPT2 [HGNC:18062] or GPT [HGNC:4552] | 15663181, 2088925, 454616
malate dehydrogenase, peroxisomal | NAD(1-) + (S)-malate(2-) ⇌ proton + NADH(2-) + oxaloacetate(2-) | peroxisome | - | - | 17173541

Genes: ACLY, ACO1, IREB2, ACO2, PDHX, DLD, DLST, OGDH, CS, FH, IDH3A, IDH3B, IDH3G, IDH1, IDH2, MDH1B, MDH1, MDH2, SDHA, SDHB, SDHC, SDHD, SUCLG1, SUCLG2, SUCLA2, GPT2, GPT

Subsystem: Citric acid cycle